Reaction catalysed:
- terephthalate + NADH + O2 + H(+) = (3S,4R)-3,4-dihydroxycyclohexa-1,5-diene-1,4-dicarboxylate + NAD(+)
Rhea reactions: terephthalate + NADH + O2 + H(+) = (3S,4R)-3,4-dihydroxycyclohexa-1,5-diene-1,4-dicarboxylate + NAD(+) (RHEA:10312)
Cofactors recorded on its proteins: Fe cation (4), [2Fe-2S] cluster (4), FAD (2)

Swiss-Prot proteins (6 in 1 organisms):
- Comamonas sp: tphA2I (Q3C1E3), tphA2II (Q3C1D5), tphA3I (Q3C1E2), tphA3II (Q3C1D4), tphA1I (Q3C1E0), tphA1II (Q3C1D2)

This is EC 1.14.12.15, terephthalate 1,2-dioxygenase.
Other names: 1,4-dicarboxybenzoate 1,2-dioxygenase; benzene-1,4-dicarboxylate 1,2-dioxygenase
Class: Oxidoreductases (EC 1.-.-.-) > Acting on paired donors, with incorporation or reduction of molecular oxygen. The oxygen incorporated need not be derived from O2 (EC 1.14.-.-) > With NADH or NADPH as one donor, and incorporation of two atoms of oxygen into one donor (EC 1.14.12.-)
Comments:
- In Comamonas testoteroni, contains a Rieske [2Fe-2S] center.
